Organism: Clostridiales bacterium 1_7_47_FAA
Source: RegPrecise 3
Regulator type: Transcription factor
Regulation mode: repressor
Size: 3 genes in 1 operons
Method: comparative genomics reconstruction; positions are relative to the first gene's start codon

Regulated operons:
Operon SSF54637-bioY2-yhfS
  Site: TTGTTAAC-(15)-GTTGACAA at -97 (score 9)
  SSF54637 (Cbac1_010100014191): Thioesterase/thiol ester dehydrase-isomerase
  bioY2 (Cbac1_010100014196): Substrate-specific component BioY of biotin ECF transporter
  yhfS (Cbac1_010100014201): Acetyl-CoA acetyltransferase (EC 2.3.1.9)

Regulon: BirA regulon
Biological process: Biotin biosynthesis
Effector: Biotin
Regulator family: BirA
Regulator locus tag: Cbac1_010100019655
Regulog: BirA - Clostridia-3
